Curated chemical-gene interactions, Comparative Toxicogenomics Database
Organism: Coturnix japonica

The compound results in decreased expression of protein:
- NFE2L2, RELA (PMID 21244525)

The compound results in increased activity of protein:
- CAT (PMID 21244525)

Effects on cell and tissue processes:
- the compound results in decreased lipid oxidation, in Liver (PMID 21244525)
- [the compound results in decreased lipid oxidation] which results in decreased abundance of Malondialdehyde, in Liver (PMID 21244525)
- the compound results in decreased negative regulation of eating behavior (PMID 21244525)
- the compound results in decreased negative regulation of oviposition (PMID 21244525)
- the compound results in increased positive regulation of glutathione peroxidase activity, in Liver (PMID 21244525)
- the compound results in increased positive regulation of superoxide dismutase activity, in Liver (PMID 21244525)
- the compound results in decreased response to heat, in Liver (PMID 21244525)

Compound: Resveratrol (MeSH D000077185)
